Glycan: (Gal)4 (GalNAc)4 (GlcNAc)6 (LFuc)1 (Man)3 (Neu5Ac)4
KEGG glycan G04635

Properties:
Mass: 4496.1
Composition: (Gal)4 (GalNAc)4 (GlcNAc)6 (LFuc)1 (Man)3 (Neu5Ac)4

Cross-references:
CCSD
GlyTouCan: G40343KH
JCGGDB: JCGG-STR011096
